# twitching motility protein PilJ type 4 fimbrial biogenesis protein PilJ (pilJ, PA0411)

Organism: Pseudomonas aeruginosa PAO1
Location: Cytoplasmic
General function: chemotaxis, signal transduction
Specific function: signal transducer activity